# Hepatocytes
Organism: Homo sapiens
Source: UniProt tissue, tissue

Members (15):
- ABHD5, BAAT, C6orf120, CD81, FCN3, LIPG, MAVS, NFKBIL1, NOD2, OIT3, PLK5, RACK1, SOAT2, TPT1, WHR1